Organism: Homo sapiens

Subunits
Apoptotic chromatin condensation inducer in the nucleus (ACIN1, UniProt Q9UKV3). Auxiliary component of the splicing-dependent multiprotein exon junction complex (EJC) deposited at splice junction on mRNAs. The EJC is a dynamic structure consisting of core proteins and several peripheral nuclear and cytoplasmic associated factors that join the complex only transiently either during EJC assembly or during subsequent mRNA metabolism. Component of the ASAP complexes which bind RNA in a sequence-independent manner and are proposed to be recruited to the EJC prior to or during the splicing process and to regulate specific excision of introns in specific transcription subsets; ACIN1 confers RNA-binding to the complex. The ASAP complex can inhibit RNA processing during in vitro splicing reactions. The ASAP complex promotes apoptosis and is disassembled after induction of apoptosis. Involved in the splicing modulation of BCL2L1/Bcl-X (and probably other apoptotic genes); specifically inhibits formation of proapoptotic isoforms such as Bcl-X(S); the activity is different from the established EJC assembly and function. Induces apoptotic chromatin condensation after activation by CASP3. Regulates cyclin A1, but not cyclin A2, expression in leukemia cells.
RNA-binding protein with serine-rich domain 1 (RNPS1, UniProt Q15287). Part of pre- and post-splicing multiprotein mRNP complexes. Auxiliary component of the splicing-dependent multiprotein exon junction complex (EJC) deposited at splice junction on mRNAs. The EJC is a dynamic structure consisting of core proteins and several peripheral nuclear and cytoplasmic associated factors that join the complex only transiently either during EJC assembly or during subsequent mRNA metabolism. Component of the ASAP and PSAP complexes which bind RNA in a sequence-independent manner and are proposed to be recruited to the EJC prior to or during the splicing process and to regulate specific excision of introns in specific transcription subsets. The ASAP complex can inhibit RNA processing during in vitro splicing reactions. The ASAP complex promotes apoptosis and is disassembled after induction of apoptosis. Enhances the formation of the ATP-dependent A complex of the spliceosome. Involved in both constitutive splicing and, in association with SRP54 and TRA2B/SFRS10, in distinctive modulation of alternative splicing in a substrate-dependent manner. Involved in the splicing modulation of BCL2L1/Bcl-X (and probably other apoptotic genes); specifically inhibits formation of proapoptotic isoforms such as Bcl-X(S); the activity is different from the established EJC assembly and function. Participates in mRNA 3'-end cleavage. Involved in UPF2-dependent nonsense-mediated decay (NMD) of mRNAs containing premature stop codons. Also mediates increase of mRNA abundance and translational efficiency. Binds spliced mRNA 20-25 nt upstream of exon-exon junctions.
Histone deacetylase complex subunit SAP18 (SAP18, UniProt O00422). Component of the SIN3-repressing complex. Enhances the ability of SIN3-HDAC1-mediated transcriptional repression. When tethered to the promoter, it can direct the formation of a repressive complex to core histone proteins. Auxiliary component of the splicing-dependent multiprotein exon junction complex (EJC) deposited at splice junction on mRNAs. The EJC is a dynamic structure consisting of core proteins and several peripheral nuclear and cytoplasmic associated factors that join the complex only transiently either during EJC assembly or during subsequent mRNA metabolism. Component of the ASAP and PSAP complexes which bind RNA in a sequence-independent manner and are proposed to be recruited to the EJC prior to or during the splicing process and to regulate specific excision of introns in specific transcription subsets. The ASAP complex can inhibit mRNA processing during in vitro splicing reactions. The ASAP complex promotes apoptosis and is disassembled after induction of apoptosis. Involved in the splicing modulation of BCL2L1/Bcl-X (and probably other apoptotic genes); specifically inhibits the formation of proapoptotic isoforms such as Bcl-X(S); the activity is different from the established EJC assembly and function.

Enzyme or complex: Apoptosis- and splicing-associated protein complex (ASAP-L), SAP18-RNPS1-Acinus-L